Pathway figure: Schematic summary of the role of targeting Dnmt3a mediated ID2 promoter in MMT
Paper: Genome-wide DNA methylation analysis of Astragalus on the intervention of ID2 promoter via PI3K/Akt signaling pathway in peritoneal fibrosis. Manshu Yu, et al. Sci Rep. 2025;15(NA). PMC12056223, F7
Text mining of the figure suggests these Homo sapiens genes: SMAD2, SMAD3, ID2, DNMT1, DNMT3A

Caption: Schematic summary of the role of targeting Dnmt3a mediated ID2 promoter in MMT. In a PD microenvironment, PMCs undergo phenotypic changes, including mesenchymal characteristics and the transition to a fibroblast-like morphology. Meanwhile, MMT process through DNA methylation was associated with the methylation of ID2 promoter. ID2 resulted in recruitment of the Dnmt3a to regulate ID2 expression, which is correlated with PI3K/Akt signaling pathway. Astragalus ameliorated PF by targeting Dnmt3a mediated ID2 promoter via PI3K/Akt signaling pathway. The figure was draw by software PowerPoint for Mac, version number is 16.16.27
